Organism: Homo sapiens
Source: Lambert2018, binding domain

Members (11):
- E2F1, E2F2, E2F3, E2F4, E2F5, E2F6, E2F7, E2F8, TFDP1, TFDP2, TFDP3

Category: E2F